Regulon: PdhR regulon
Organism: Vibrio salmonicida LFI1238
Source: RegPrecise 3
Regulator type: Transcription factor
Regulation mode: repressor
Size: 2 genes in 1 operons
Method: comparative genomics reconstruction; positions are relative to the first gene's start codon
Biological process: Pyruvate metabolism
Effector: Pyruvate
Regulator family: GntR/Others
Regulator locus tag: VSAL_I2626
Regulog: PdhR - Vibrionales

Regulated operons:
Operon pdhR-aceE
  Sites: ATTGGTCTGACCAAT at -216 (score 6.3); ATTGGTATTACCAAT at -81 (score 6.1)
  pdhR (VSAL_I2626): Transcriptional repressor for pyruvate dehydrogenase complex
  aceE (VSAL_I2625): Pyruvate dehydrogenase E1 component (EC 1.2.4.1)
